MNXR206343: reaction in the MetaNetX namespace

Reaction: L-4-hydroxyglutamate semialdehyde = (3S,5R)-1-pyrroline-3-hydroxy-5-carboxylic acid + H2O
Mass and charge balanced.
Compounds:
- L-4-hydroxyglutamate semialdehyde (MNXM2687; chebi:62637), C5H9NO4, charge 0, SMILES [NH3+][C@@H](C[C@@H](O)C=O)C(=O)[O-]
- (3S,5R)-1-pyrroline-3-hydroxy-5-carboxylic acid (MNXM31144; chebi:37005), C5H7NO3, charge 0, SMILES O=C(O)[C@H]1C[C@H](O)C=N1
- H2O (WATER; mnx:WATER), H2O, charge 0, SMILES [H]O[H]

The same reaction in each source database:
- VMH PHCHGSm: Water + h + L-1-Pyrroline-3-hydroxy-5-carboxylate => L-4-hydroxyglutamic semialdehyde
